PdxW2 regulon
Pseudomonas entomophila L48, RegPrecise 3

Biological process: Pyridoxine biosynthesis
Effector: Pyridoxal-5-phosphate
Regulator family: GntR/MocR
Regulator locus tag: PSEEN5491
Regulog: PdxW2 - Pseudomonadaceae
Regulator type: Transcription factor
Size: 3 genes in 1 operons
Method: comparative genomics reconstruction; positions are relative to the first gene's start codon

Regulated operons:
Operon pdxO2-COG456 (RimI), PF00583-COG1670 (RimL), PF00583
  Site: ATTGGACCT-(15)-AATGGCTCT-(5)-AGAGCCAAT at -87 (score 14.1)
  pdxO2 (PSEEN5492): Pyridoxamine 5'-phosphate oxidase-related, FMN-binding
  COG456 (RimI), PF00583 (PSEEN5493): GCN5-related N-acetyltransferase (GNAT) domain
  COG1670 (RimL), PF00583 (PSEEN5494): GCN5-related N-acetyltransferase (GNAT) domain
